RUVBL1-RUVBL2 complex
Homo sapiens, CORUM

TIP48/TIP49 complex formation resulted in synergistic increase in ATPase activity, but no no DNA helicase or branch migration activity could be detected. TIP48/TIP49 complex consisted of two stacked hexameric rings with C6 symmetry. (PMID:17157868)

Synonyms: TIP49a-TIP49b complex
Functions: nucleus; ATP hydrolysis activity
Cell line: HeLa cell nuclear extracts
Purification: anti bait coimmunoprecipitation; molecular sieving
Reference: PMID 10428817

Subunits (2):
- RUVBL1 (RuvB like AAA ATPase 1): RuvB-like 1
- RUVBL2 (RuvB like AAA ATPase 2): RuvB-like 2
